Curated chemical-gene interactions, Comparative Toxicogenomics Database
Organism: Homo sapiens

Interactions in context:
- [[the compound results in increased abundance of Agent Orange] which results in increased abundance of Tetrachlorodibenzodioxin] which results in decreased methylation of LYNX1 gene (PMID 33849548)
- [[the compound results in increased abundance of Agent Orange] which results in increased abundance of Tetrachlorodibenzodioxin] which results in increased methylation of PTPRN2 gene (PMID 33849548)
- [[the compound results in increased abundance of Agent Orange] which results in increased abundance of Tetrachlorodibenzodioxin] which results in decreased methylation of SLC9A3 gene (PMID 33849548)
- [[the compound results in increased abundance of Agent Orange] which results in increased abundance of Tetrachlorodibenzodioxin] which results in decreased methylation of SMO gene (PMID 33849548)
- [[the compound results in increased abundance of Agent Orange] which results in increased abundance of Tetrachlorodibenzodioxin] which results in decreased methylation of TNRC18 gene (PMID 33849548)

Effects on cell and tissue processes:
- [[the compound results in increased abundance of Agent Orange] which results in increased abundance of Tetrachlorodibenzodioxin] which results in increased hypermethylation of CpG island, in Blood (PMID 33849548)
- [[the compound results in increased abundance of Agent Orange] which results in increased abundance of Tetrachlorodibenzodioxin] which results in increased hypomethylation of CpG island, in Adipose Tissue (PMID 33849548)
- [[the compound results in increased abundance of Agent Orange] which results in increased abundance of Tetrachlorodibenzodioxin] which results in increased hypomethylation of CpG island, in Blood (PMID 33849548)

Compound: Defoliants, Chemical (MeSH D003678)
